Relations of Homo sapiens TAT in HumanCyc, through Pathway Commons
Pathway Commons derived these pairs by rule from the database's reactions. Any PMIDs belong to those reactions, and may not test the pair.

TAT catalyses a step that follows the step catalysed by ABAT [PMID 1973834, 6128088, 7721088, 7999802, 10407778, 15304357]; D2HGDH [PMID 6128088, 7999802, 15070399]; GOT1 [PMID 6128088, 7460273, 7999802, 27827456]; GOT1L1 [PMID 6128088, 7999802]; GPT [PMID 1931970, 6128088, 7999802, 9119391, 11863375, 16602095 and 2 more]; GPT2 [PMID 6128088, 7999802, 11863375]; IDH1 [PMID 1973834, 6128088, 7999802, 9866202, 10521434, 11083877 and 5 more]; IDH2 [PMID 11969, 1973834, 6128088, 7999802, 8187868, 9866202 and 2 more]; IYD [PMID 6128088, 7999802, 25395621]; L2HGDH [PMID 6128088, 7999802]; PAH [PMID 3298976, 6128088, 7999802, 8889590, 9642259, 16602095 and 2 more]; PSAT1 [PMID 6128088, 7999802, 12633500, 16602095, 16640556, 21153519]; SLC3A2 [PMID 6128088, 7999802]; SLC7A5 [PMID 6128088, 7999802].
TAT catalyses a step that precedes the step catalysed by ABAT [PMID 1973834, 6128088, 7721088, 7999802, 10407778, 15304357]; EARS2 [PMID 6128088, 7999802]; EPRS1 [PMID 6128088, 7999802, 8188258, 16602095, 16640556, 21153519]; FPGS [PMID 1409616, 1973834, 6128088, 7999802, 8662720, 10777604 and 3 more]; GAD1 [PMID 6128088, 7999802, 10673368, 14691540, 16602095, 16640556 and 3 more]; GAD2 [PMID 6128088, 7999802, 10673368, 14691540, 16602095, 16640556 and 3 more]; GCLC [PMID 6128088, 7826375, 7999802, 9675072, 10515893, 10733484 and 5 more]; GCLM [PMID 6128088, 7826375, 7999802, 9675072, 10515893, 10733484 and 5 more]; GLUL [PMID 6128088, 7999802, 8551033, 9359847, 16267323, 16602095 and 4 more]; GOT1 [PMID 6128088, 7460273, 7999802, 27827456]; GOT1L1 [PMID 6128088, 7999802]; GPT [PMID 1931970, 6128088, 7999802, 9119391, 11863375, 16602095 and 2 more]; GPT2 [PMID 6128088, 7999802, 11863375]; NAGS [PMID 1973834, 6128088, 7126172, 7999802, 12459178]; PSAT1 [PMID 6128088, 7999802, 12633500, 16602095, 16640556, 21153519]; RIMKLA [PMID 6128088, 7999802, 16602095, 16640556, 20657015, 21153519 and 2 more]; SLC17A6 [PMID 6128088, 7999802, 8632143, 11698620, 12151341, 16602095 and 2 more]; SLC17A7 [PMID 6128088, 7999802, 8632143, 11001057, 11698620, 12151341 and 4 more]; SLC17A8 [PMID 6128088, 7999802, 8632143, 11698620, 12151341, 16602095 and 3 more]; SLC3A2 [PMID 6128088, 7358676, 7999802, 11417227, 15151999, 16602095 and 2 more]; SLC7A11 [PMID 6128088, 7358676, 7999802, 11417227, 15151999, 16602095 and 2 more].